# Gpr37
Organism: Mus musculus
Protein name: Prosaposin receptor GPR37

Ligands in cell-cell communication lists:
1. Psap (Prosaposin): listed by Baccin 2020, CellChatDB v2, CellTalkDB, ConnectomeDB2025, LIANA mouse consensus, NicheNet v1, OmniPath ligrecextra, Skelly 2018; PSAP signalling; secreted signaling; inferred from the human pair; stimulation; secreted ligand; curators' verdict: correct; PMID 23690594
2. Mtch1 (Mitochondrial carrier homolog 1): listed by Cain 2020, Ding 2016
3. Bglap (Osteocalcin): listed by ConnectomeDB2025; PMID 34678058